# GmuR regulon

Organism: Bacillus subtilis subsp. subtilis str. 168
Source: RegPrecise 3
Regulator type: Transcription factor
Regulation mode: repressor
Size: 8 genes in 1 operons
Method: comparative genomics reconstruction; positions are relative to the first gene's start codon

Regulated operons:
- gmuB-gmuA-gmuC-gmuD-gmuR-gmuE-gmuF-gmuG. Site: TAAAAGTATAGACATTTA at -74 (score 6.9). Genes: gmuB (BSU05810): Glucomannan-related PTS system, IIB component (EC 2.7.1.69); gmuA (BSU05820): Glucomannan-related PTS system, IIA component (EC 2.7.1.69); gmuC (BSU05830): Glucomannan-related PTS system, IIC component (EC 2.7.1.69); gmuD (BSU05840): 6-phospho-beta-glucosidase; gmuR (BSU05850): Transcriptional regulator of glucomannan utilization, GntR family; gmuE (BSU05860): Predicted mannokinase (EC 2.7.1.7); gmuF (BSU05870): Mannose-6-phosphate isomerase (EC 5.3.1.8); gmuG (BSU05880): Mannan endo-1,4-beta-mannosidase precursor (EC 3.2.1.78).

Biological process: Glucomannan utilization
Regulator family: GntR/Others
Regulator locus tag: BSU05850
Regulog: GmuR - Bacillales
